Bordbar2011_TissueSpecific-Adipocyte_MetabolicNetwork (BioModels MODEL1111070000): Valine, Leucine, and Isoleucine Degradation
Organism: Homo sapiens
19 reactions and 19 genes.

- 4-Methyl-2-oxopentanoate + CoA + NAD+ -> CO2 + Isovaleryl-CoA + NADH in the mitochondrion. 3-Methyl-2-oxobutanoate dehydrogenase, mitochondrial, encoded by ((NM_000709.2 and NM_183050.1) and NM_001918.1 and NM_000108.3) or ((NM_000056.2 and NM_000709.2) and NM_001918.1 and NM_000108.3).
- FAD + Isovaleryl-CoA <-> 3-Methylbut-2-enoyl-CoA + FADH2 in the mitochondrion. acyl-CoA dehydrogenase, mitochondrial, encoded by NM_001609.2.
- 3-Methylbut-2-enoyl-CoA + ATP + Bicarbonate -> 3-Methylglutaconyl-CoA + ADP + H+ + Phosphate in the mitochondrion. methylcrotonoyl-CoA carboxylase, mitochondrial, encoded by NM_020166.2 and NM_022132.3.
- 3-Methylglutaconyl-CoA + H2O <-> Hydroxymethylglutaryl-CoA in the mitochondrion. methylglutaconyl-CoA hydratase, encoded by NM_001698.1.
- 3-Methyl-2-oxobutanoate + CoA + NAD+ -> CO2 + Isobutyryl-CoA + NADH in the mitochondrion. 3-Methyl-2-oxobutanoate dehydrogenase, mitochondrial, encoded by ((NM_000709.2 and NM_183050.1) and NM_001918.1 and NM_000108.3) or ((NM_000056.2 and NM_000709.2) and NM_001918.1 and NM_000108.3).
- FAD + Isobutyryl-CoA <-> 2-Methylprop-2-enoyl-CoA + FADH2 in the mitochondrion. acyl-CoA dehydrogenase, mitochondrial, encoded by NM_001609.2.
- 2-Methylprop-2-enoyl-CoA + H2O <-> (S)-3-Hydroxyisobutyryl-CoA in the mitochondrion. enoyl-CoA hydratase, mitochondrial (EC 4.2.1.17, 4.2.1.74), no gene assigned.
- H2O + (S)-3-Hydroxyisobutyryl-CoA -> (S)-3-hydroxyisobutyrate + CoA + H+ in the mitochondrion. 3-hydroxyisobutyryl-CoA hydrolase, mitochondrial, encoded by NM_014362.2 or NM_198047.1.
- (S)-3-hydroxyisobutyrate + NAD+ <-> H+ + (S)-Methylmalonate semialdehyde + NADH in the mitochondrion. 3-hydroxyisobutyrate dehydrogenase, mitochondrial (EC 1.1.1.31), encoded by NM_152740.2.
- H2O + (S)-Methylmalonate semialdehyde + NAD+ -> 2 H+ + Methylmalonate + NADH in the mitochondrion. aldehyde dehydrogenase (NAD), mitochondrial, encoded by NM_000692.3 or NM_000690.2.
- Methylmalonate [mitochondrion] <-> Methylmalonate [cytoplasm]. Methylmalonate transport, mitochondrial, no gene assigned.
- CoA + H+ + Methylmalonate -> H2O + (S)-Methylmalonyl-CoA in the mitochondrion. (S)-methylmalonyl-CoA hydrolase, no gene assigned.
- (S)-Methylmalonyl-CoA <-> (R)-Methylmalonyl-CoA in the mitochondrion. methylmalonyl-CoA epimerase, mitochondrial (EC 5.1.99.1), encoded by NM_032601.2.
- (R)-Methylmalonyl-CoA <-> Succinyl-CoA in the mitochondrion. methylmalonyl-CoA mutase, encoded by NM_000255.1.
- Acetoacetate + Succinyl-CoA <-> Acetoacetyl-CoA + Succinate in the mitochondrion. 3-oxoacid CoA-transferase, encoded by NM_000436.2 or NM_022120.1.
- (S)-Methylmalonate semialdehyde [mitochondrion] <-> (S)-Methylmalonate semialdehyde [cytoplasm]. (S)-Methylmalonate semialdehyde transport, mitochondrial, no gene assigned.
- H2O + (S)-Methylmalonate semialdehyde + O2 -> H+ + Hydrogen peroxide + Methylmalonate in the cytoplasm. aldehyde oxidase, encoded by NM_001159.3.
- (S)-3-Methyl-2-oxopentanoate + CoA + NAD+ -> 2-Methylbutanoyl-CoA + CO2 + NADH in the mitochondrion. 3-Methyl-2-oxobutanoate dehydrogenase, mitochondrial, encoded by ((NM_000056.2 and NM_000709.2) and NM_001918.1 and NM_000108.3) or ((NM_000709.2 and NM_183050.1) and NM_001918.1 and NM_000108.3).
- 2-Methylbutanoyl-CoA + FAD <-> trans-2-Methylbut-2-enoyl-CoA + FADH2 in the mitochondrion. acyl-CoA dehydrogenase, mitochondrial, encoded by NM_001609.2.

Genes: NM_001609.2, NM_000692.3, NM_000690.2, NM_001159.3, NM_152740.2, NM_014362.2, NM_198047.1, NM_020166.2, NM_022132.3, NM_001698.1, NM_032601.2, NM_000255.1, NM_000709.2, NM_183050.1, NM_001918.1, NM_000108.3, NM_000056.2, NM_000436.2, NM_022120.1